ATP5MJ: pathway-derived functional interactions
Reactome functional interaction network. Organism: Homo sapiens.

- ATP5MJ is functionally linked, without direction, to [same complex] ATP5F1A, ATP5F1B, ATP5F1C, ATP5F1D, ATP5F1E, ATP5MC1, ATP5MC2, ATP5MC3, ATP5ME, ATP5MF, ATP5MG, ATP5MK, ATP5PB, ATP5PD, ATP5PF, ATP5PO, DMAC2L, MT-ATP6, MT-ATP8.